L-lysine,NADPH:oxygen oxidoreductase (6-hydroxylating)
KEGG reaction R00448

Equation:
L-Lysine + Oxygen + NADPH + H+ <=> N6-Hydroxy-L-lysine + NADP+ + H2O

Compounds:
  H2O (C00001, H2O)
  NADPH (C00005, C21H30N7O17P3)
  NADP+ (C00006, C21H29N7O17P3)
  Oxygen (C00007, O2)
  L-Lysine (C00047, C6H14N2O2)
  H+ (C00080, H)
  N6-Hydroxy-L-lysine (C01028, C6H14N2O3)

Substrate-product pairs:
  NADPH / NADP+ (RC00001)
  L-Lysine / N6-Hydroxy-L-lysine (RC00298)

Pathways:
  Biosynthesis of various siderophores (map00975)
  Metabolic pathways (map01100)
  Biosynthesis of secondary metabolites (map01110)
  Microbial metabolism in diverse environments (map01120)

Modules:
  Aerobactin biosynthesis, lysine => aerobactin (M00918)

Enzymes:
  L-lysine N6-monooxygenase (NADPH) (EC 1.14.13.59)

Orthologs:
  lysine N6-hydroxylase (iucD, K03897)

Cross-references:
  RHEA: 23231
